Type: complex
Organism: Homo sapiens

Curated causal relations that act on it:
- DLG1 (MAGUK scaffold protein DLG1) is a component of [this complex].
  Evidence (PMID 23397623; Homo sapiens): The Scribble polarity complex or module is one of the three polarity modules that regulate cell polarity in multiple epithelia including blood-tissue barriers. This protein complex is composed of Scribble, Lethal giant larvae (Lgl) and Discs large (Dlg), which are well conserved across species from fruitflies and worms to mammals.
- LLGL1 (Lethal(2) giant larvae protein homolog 1) is a component of [this complex].
  Evidence (PMID 23397623; Homo sapiens): The Scribble polarity complex or module is one of the three polarity modules that regulate cell polarity in multiple epithelia including blood-tissue barriers. This protein complex is composed of Scribble, Lethal giant larvae (Lgl) and Discs large (Dlg), which are well conserved across species from fruitflies and worms to mammals.
- SCRIB (Protein scribble homolog) is a component of [this complex].
  Evidence (PMID 23397623; Homo sapiens): The Scribble polarity complex or module is one of the three polarity modules that regulate cell polarity in multiple epithelia including blood-tissue barriers. This protein complex is composed of Scribble, Lethal giant larvae (Lgl) and Discs large (Dlg), which are well conserved across species from fruitflies and worms to mammals.

Regulated entity: Scribble_complex_DLG1-LLGL1_variant
Identifier: SIGNOR-C511
Members: DLG1, SCRIB, LLGL1